A KEGG ortholog group

Pathways
MAPK signaling pathway - yeast (map04011)
Cell cycle - yeast (map04111)

Functional classification
KEGG Orthology (KO) > Brite Hierarchies > Protein families: genetic information processing > Transcription factors
KEGG Orthology (KO) > Brite Hierarchies > Protein families: genetic information processing > Transcription machinery
Transcription factors > Eukaryotic type > beta-Scaffold factors with minor groove contacts > MADS-box regulators of differentiation, Yeast regulators
Transcription machinery > Eukaryotic type > RNA polymerase II system > Other transcription-related factors > Others

Name of this ortholog: pheromone receptor transcription factor
KEGG ortholog K12412
Symbol: MCM1

Genes in model organisms
Saccharomyces cerevisiae (budding yeast): MCM1

Cross-references
COG: COG5068

References
Pramila T et al. Conserved homeodomain proteins interact with MADS box protein Mcm1 to restrict ECB-dependent transcription to the M/G1 phase of the cell cycle. Genes Dev 16:3034-45 (2002) doi:10.1101/gad.1034302
